ACS2 (SGD:S000004143)
GO-CAM causal activity model. Organism: Saccharomyces cerevisiae S288C.

Annotated activities:
- ACS2 has acetyl-CoA synthetase activity [PMID 8910545]
- ACS2 has acid-ammonia (or amide) ligase activity [PMID 18305111]
- ACS2 acts in acetyl-CoA biosynthetic process [PMID 8910545]
Other statements:
- ACS2 (located in cytosol) [PMID 9711835]
- ACS2 (located in nucleolus) [PMID 19618123]
- ACS2 (located in nucleus) [PMID 19618123]